# Hemoglobin HbA complex, variant HBB1
Organism: Mus musculus
Complex Portal accession: CPX-2922
Also called: Hba-Hbb_b1 complex; Hba-Hbb complex; Hba-Hbb_b1 heterotetramer; adult hemoglobin HbA complex; Haemoglobin HbA complex
Assembly: Heterotetramer

Adult hemoglobin A (HbA) is expressed in erythrocytes in the bone marrow. Binds oxygen in the lungs and transports it to the various peripheral tissues. Transports CO2 from cells back to the lungs. It replaces embryonic haemoglobin zeta-epsilon (CPX-2939) during late pregnancy.

Properties: Two alpha chains and two beta chains. Each chain has a heme b group attached to it containing either an Fe2+ or Fe3+ ion. Oxygen only binds to Fe2+ ions, not Fe3+ ions. While CO2 and protons bind directly to the protein chains and therefore do not directly compete with oxygen binding to the heme b groups both molecules have major allosteric effects on oxygen binding.

Gene Ontology: nitric oxide transport (GO:0030185); oxygen binding (GO:0019825); nitric oxide binding (GO:0070026); carbon dioxide binding (GO:1902670); oxygen transport (GO:0015671); carbon dioxide transport (GO:0015670); oxygen carrier activity (GO:0005344); hemoglobin complex (GO:0005833)

Components:
- heme (CHEBI:30413), 4 copies
- Hba (Hemoglobin subunit alpha, UniProt P01942), 2 copies
- Hbb-b1 (Hemoglobin subunit beta-1, UniProt P02088), 2 copies

Evidence: physical interaction evidence used in manual assertion (ECO:0000353); wwpdb:3hrw
References: PMID 33830076, PMID 7518430, PMID 16765986, PMID 8292032